rbm19 (ZFIN:ZDB-GENE-031125-3)
GO-CAM causal activity model. Organism: Danio rerio.

Annotated activities:
- rbm19 has RNA binding [PMID 12874115]
- rbm19 acts causally upstream of or within digestive tract morphogenesis [PMID 12874115]